Curated chemical-gene interactions, Comparative Toxicogenomics Database
Organism: Murinae

Effects on cell and tissue processes:
- [Rotenone co-treated with the compound] results in increased establishment of protein localization to membrane, in Neuroglia, Cells, Cultured (PMID 28283350)
- [[Rotenone co-treated with the compound] results in increased establishment of protein localization to membrane] which affects the localization of NCF1 protein, in Neuroglia, Cells, Cultured (PMID 28283350)
- [[Rotenone co-treated with the compound] results in increased establishment of protein localization to membrane] which affects the localization of NCF2 protein, in Neuroglia, Cells, Cultured (PMID 28283350)

Compound: Soot (MeSH D053260)
